A drug

## Properties
  Type: Cellular therapy product

## Efficacy
  Antineoplastic, Anti-CD19 CAR-T cell

## Diseases
  Diffuse large B-cell lymphoma, not otherwise specified
  Follicular lymphoma

## Targets
  CD19

## Pathways of the targets
  PI3K-Akt signaling pathway (hsa04151)
  Hematopoietic cell lineage (hsa04640)
  B cell receptor signaling pathway (hsa04662)

The drug described above: Lisocabtagene maraleucel (USAN/INN)
KEGG drug D11990
Also called: Breyanzi (TN)

## Classification
  Anatomical Therapeutic Chemical (ATC) classification > L ANTINEOPLASTIC AND IMMUNOMODULATING AGENTS > L01 ANTINEOPLASTIC AGENTS > L01X OTHER ANTINEOPLASTIC AGENTS > L01XL Antineoplastic cell and gene therapy > L01XL08 Lisocabtagene maraleucel
  Target-based classification of drugs > Cell surface molecules and ligands > Other cell surface molecules > CD molecules > CD19
  New drug approvals in the USA [br08319.html] > Cellular and gene therapy products
  New drug approvals in Europe [br08329.html] > European public assessment reports (EPAR) authorised medicine
  New drug approvals in Europe [br08329.html] > Cellular and gene therapy products
  New drug approvals in Japan [br08318.html] > Cellular and gene therapy products
  New drug approvals in the USA, Europe and Japan [br08328.html] > Approval dates by FDA, EMA and PMDA

## Comment
  ATC code: L01XL08
  Product: D11990<US>

## Cross-references
  PubChem: 497620403
